Relations of Homo sapiens NME8 in Comparative Toxicogenomics Database, through Pathway Commons
Pathway Commons computed the links between genes from records about chemicals. Many just mean that two genes share a chemical or a treatment in the cited papers.

NME8 has its expression controlled by NOG [PMID 27188386].
NME8 is affected by 2,2',4,4'-Tetrabromodiphenyl ether [PMID 23146750]; all-trans-retinoic acid [PMID 33167477]; amiodarone [PMID 19774075]; belinostat [PMID 26272509, 27188386]; benzo[a]pyrene [PMID 27901495]; cadmium atom [PMID 35301059]; dorsomorphin [PMID 27188386]; entinostat [PMID 27188386]; mercury dibromide [PMID 26272509, 27188386]; methylmercury chloride [PMID 26272509, 28001369]; ozone [PMID 35430440]; panobinostat [PMID 26272509, 27188386]; phenylmercury acetate [PMID 26272509, 27188386]; trichostatin A [PMID 24935251, 26272509, 27188386]; valproic acid [PMID 23179753, 24383497, 25979313, 26272509, 27188386]; vorinostat [PMID 26272509, 27188386].